Organism: Homo sapiens

Complexes listed under this subunit:
1. [this subunit] x4 [PDB; PDB:2d0j]

Subunit: B3GAT2